Organism: Homo sapiens

Regulation collected from pathway and interaction resources:
1. AR (Androgen receptor) regulates transcription of [this gene product] [HTRIdb; PMID 20610535]
2. FOXP3 (Forkhead box protein P3) regulates transcription of [this gene product] [HTRIdb; PMID 20554955]

Intercellular roles and location: cell surface, cell surface enzyme, cell surface peptidase, extracellular, intracellular, plasma membrane, receptor, secreted, transmembrane, transmembrane predicted

Target: TMPRSS11D
Identifier: O60235
Protein name: Transmembrane protease serine 11D